Tm6sf1: innate immunity interactions
Curated in InnateDB. Organism: Mus musculus.

- Irf8 interacts with Tm6sf1 (physical association; Tm6sf1 dna). chromatin immunoprecipitation array, macrophage, ascites, PMID 21731497